# Rv0653c regulon

Organism: Mycobacterium tuberculosis H37Rv
Source: CoryneRegNet 7

Activated targets (1):
- Rv0653c, transcriptional regulator: site TACTCGTTCGCCCG, experimental (Minch et al. 2015), PMID 25581030

Repressed targets (1):
- Rv0654, carotenoid cleavage oxygenase: site GATCGAACACC, experimental (Minch et al. 2015), PMID 25581030

Regulator gene: transcriptional regulator
